Pathway figure: Comparison of the LC3-conjugation pathway during canonical autophagy and Plasmodium-associated autophagy-related (PAAR) response
Paper: Host cell cytosolic immune response during Plasmodium liver stage development. Carolina Agop-Nersesian, et al. FEMS Microbiol Rev. 2018 May;42(3):324-334. PMC5995216, F2
Candidate Homo sapiens genes, from OCR of the figure and alias matching: ULK1, ATG13, ATG101, ATG10, ATG12, ATG5, ATG7, ATG3, NBR1
Candidate Mus musculus genes, from OCR of the figure and alias matching: Ulk1, Atg13, Atg101, Atg10, Atg12, Atg5, Atg7, Atg3, Nbr1

Caption: Comparison of the LC3-conjugation pathway during canonical autophagy and Plasmodium-associated autophagy-related (PAAR) response. Upper panel: Autophagosome formation during canonical autophagy depends on the multiprotein complex ULK and the class III phosphatidylinositol 3-kinase (PI3KC3) complex defining phagophore membranes with PI3P (orange). The lipid signal recruits the PI3P-dependent effector WIPI and the LC3-conjugation system to drive elongation of the LC3-positive phagophore (green). Both pathways share the LC3-conjugation system for LC3 lipidation (green box). Lower panel: PAAR response bypasses the canonical steps involved in the initiation, nucleation and elongation of the autophagosome. The pathway upstream of the LC3-conjugation system, which is important for the initiation of the response, and the recognition of the parasitophorous vacuolar membrane (PVM) is unknown.
